# Alkyl sulfenate
KEGG compound C02245

## Properties
Formula: HSOR

## Reactions
S-Alkyl-L-cysteine S-oxide <=> Alkyl sulfenate + Dehydroalanine (R03901, EC 4.4.1.4)

## Comment
Generic compound in reaction hierarchy

## Cross-references
PubChem: 5308
ChEBI: 22326
